# ITGA6-ITGB4-Laminin10/12 complex

Organism: Homo sapiens
Source: CORUM
Purification: affinity chromatography technology
Reference: PMID 10671376

Subunits (5):
- LAMC1 (laminin subunit gamma 1): Laminin subunit gamma-1
- LAMB2 (laminin subunit beta 2): Laminin subunit beta-2
- LAMA5 (laminin subunit alpha 5): Laminin subunit alpha-5
- ITGA6 (integrin subunit alpha 6): Integrin alpha-6
- ITGB4 (integrin subunit beta 4): Integrin beta-4

Synonyms: integrin complex
Functions: cell adhesion
